Signalling family: CD30 signalling
Organism: Homo sapiens
Source: CellChatDB v2

Ligand -> receptor pairs (+ joins subunits):
- TNFSF8 -> TNFRSF8 (secreted signaling; KEGG: hsa04060)

Ligand-side genes: TNFSF8 (Tumor necrosis factor ligand superfamily member 8)
Receptor genes: TNFRSF8 (Tumor necrosis factor receptor superfamily member 8)